Curated chemical-gene interactions, Comparative Toxicogenomics Database
Organism: organism not stated

The compound results in decreased activity of protein:
- CAMK1 (PMID 20832391)

Compound: KN 93 (MeSH C072105)
